SB-706375
Type: synthetic organic

Targets:
- UT receptor [Uts2r] (antagonist; pKi 7.7; rat; PMID 15852036)
- UT receptor [UTS2R] (antagonist, selective; pKi 8.0; human; PMID 15852036)
- UT receptor [Uts2r] (antagonist; pKi 7.7; mouse; PMID 15852036)